enviPath rule 3-Methyl-5-hydroxy-6-(3-carboxy-3-oxopropenyl)-1H-2-pyridon derivative > 2,5,6-Trihydroxy-3-methylpyridine derivative: [H][n:1]1[c:6](-[#6:9]=[#6:11]-[#6:12]=[O:13])[c:5][c:4][c:3][c:2]1=[O:8]>>[#8]-[#6:6]1=[#6:5][#6:4]=[#6:3][#6:2](-[#8:8])=[#7:1]1.[#6:9]=[#6:11]-[#6:12]=[O:13]

[H][n:1]1[c:6](-[#6:9]=[#6:11]-[#6:12]=[O:13])[c:5][c:4][c:3][c:2]1=[O:8]
[#8]-[#6:6]1=[#6:5][#6:4]=[#6:3][#6:2](-[#8:8])=[#7:1]1.[#6:9]=[#6:11]-[#6:12]=[O:13]